# 4-Hydroxybutanoic acid
KEGG compound C00989
Also called: 4-Hydroxybutanoate; 4-Hydroxybutyric acid

Properties:
  Formula: C4H8O3
  Exact mass: 104.0473
  Mol weight: 104.10

Reactions:
  4-Hydroxybutanoic acid + NAD+ <=> Succinate semialdehyde + NADH + H+ (R01644, EC 1.1.1.61)
  4-Hydroxybutanoic acid + Acetyl-CoA <=> 4-Hydroxybutyryl-CoA + Acetate (R05336, EC 2.8.3.-)
  4-Hydroxybutanoic acid + ATP + CoA <=> 4-Hydroxybutyryl-CoA + AMP + Diphosphate (R09279, EC 6.2.1.40)
  4-Hydroxybutanoic acid + NADP+ <=> Succinate semialdehyde + H+ + NADPH (R09281, EC 1.1.1.-)
  4-Hydroxybutanoic acid + ATP + CoA <=> 4-Hydroxybutyryl-CoA + ADP + Orthophosphate (R10758, EC 6.2.1.56)

Pathways:
  Butanoate metabolism (map00650)
  Carbon fixation pathways in prokaryotes (map00720)
  Metabolic pathways (map01100)
  Microbial metabolism in diverse environments (map01120)
  Carbon metabolism (map01200)

Modules:
  Dicarboxylate-hydroxybutyrate cycle (M00374)
  Hydroxypropionate-hydroxybutylate cycle (M00375)

Classification:
  Compounds with biological roles > Organic acids > Carboxylic acids > Hydroxycarboxylic acids
  Lipids > FA  Fatty acyls > FA01 Fatty Acids and Conjugates > FA0105 Hydroxy fatty acids
  Drug groups > Neuropsychiatric agent > DG02030  Anesthetics > DG02027  General anesthetics > DG00798  Hydroxybutyric acid
  Narcotics and psychotropics in Japan [br08308.html] > Narcotics by Cabinet Order Article 1 (163 substances)

Comment:
  4-Hydroxyacid (generic)
  Drug group: DG00798

Cross-references:
  CAS: 591-81-1
  PubChem: 4235
  ChEBI: 16724 30830
  LIPIDMAPS: LMFA01050006
  NIKKAJI: J2.691C
